Phosphatidylethanolamine biosynthesis in Thermobifida fusca (strain YX)

Class: Phospholipid metabolism

Sub-pathway: phosphatidylethanolamine from CDP-diacylglycerol
Step 2 of 2: Phosphatidylserine decarboxylase proenzyme, gene psd (Tfu_1894), UniProt Q47NP2, EC 4.1.1.65
  a 1,2-diacyl-sn-glycero-3-phospho-L-serine + H(+) = a 1,2-diacyl-sn-glycero-3-phosphoethanolamine + CO2 [RHEA:20828]
  Cofactors: pyruvate
  Location: Cell membrane; Peripheral membrane protein
  Evidence for the pathway: by sequence model
